Pathway: polypeptide chain elongation
Organism: Dictyostelium discoideum (Social amoeba)

Class: Protein biosynthesis

Member: Elongation factor G, mitochondrial, gene gfm1, UniProt Q55E94, EC 3.6.5.-
  GTP + H2O => GDP + phosphate + H(+) [RHEA:19669]
  Location: Mitochondrion
  Function: Mitochondrial GTPase that catalyzes the GTP-dependent ribosomal translocation step during translation elongation. During this step, the ribosome changes from the pre-translocational (PRE) to the post-translocational (POST) state as the newly formed A-site-bound peptidyl-tRNA and P-site-bound deacylated tRNA move to the P and E sites, respectively. Catalyzes the coordinated movement of the two tRNA molecules, the mRNA and conformational changes in the ribosome.
  Evidence for the pathway: by sequence model
Member: Elongation factor Tu, mitochondrial, gene tufm, UniProt Q54HB2, EC 3.6.5.3
  GTP + H2O => GDP + phosphate + H(+) [RHEA:19669]
  Location: Mitochondrion matrix
  Evidence for the pathway: by similarity
